Relations of Homo sapiens SPRNP1 in Comparative Toxicogenomics Database, through Pathway Commons

SPRNP1 is affected by 4,4'-sulfonyldiphenol [PMID 31601247]; formaldehyde [PMID 22723965]; valproic acid [PMID 29154799].